# bruno
KEGG ortholog K02177
Symbol: BRU

Pathways
Dorso-ventral axis formation (map04320)

Functional classification
KEGG Orthology (KO) > Brite Hierarchies > Protein families: genetic information processing > Messenger RNA biogenesis
KEGG Orthology (KO) > Brite Hierarchies > Protein families: genetic information processing > Spliceosome
Messenger RNA biogenesis > Eukaryotic type > mRNA surveillance and transport factors > Factors involved in mRNA localization > Other mRNA localization factors
Spliceosome > Other splicing related proteins > Spliceosome associated proteins (SAPs) > Other SAPs

Genes in model organisms
Drosophila melanogaster (fruit fly): bru1

References
Webster PJ et al. Translational repressor bruno plays multiple roles in development and is widely conserved. Genes Dev 11:2510-21 (1997) PMID:9334316
Filardo P and Ephrussi A. Bruno regulates gurken during Drosophila oogenesis. Mech Dev 120:289-97 (2003) doi:10.1016/S0925-4773(02)00454-9
